Chaperonin containing TCP-1 complex

Organism: Plasmodium falciparum 3D7
Source: Malaria Parasite Metabolic Pathways (MPMP)

Category: Biochemistry > Post-translational - Chaperones and protein structure modifications

Roles in the map and the genes that fill them:
- PF3D7_0818200: 14-3-3 protein
- PF3D7_1306400: 26S protease regulatory subunit 10B, putative; 26S proteasome AAA-ATPase subunit RPT4, putative
- PF3D7_1008400: 26S protease regulatory subunit 4, putative
- PF3D7_1130400: 26S protease regulatory subunit 6A, putative
- PF3D7_1311500: 26S protease regulatory subunit 7, putative; 26S proteasome AAA-ATPase subunit RPT1, putative
- PF3D7_1248900: 26S protease regulatory subunit 8, putative
- PF3D7_0205900: 26S proteasome regulatory subunit RPN1, putative
- PF3D7_1368100: 26S proteasome regulatory subunit RPN11, putative
- PF3D7_1466300: 26S proteasome regulatory subunit RPN2, putative
- PF3D7_1338100
- PF3D7_1402300: 26S proteasome regulatory subunit RPN6
- PF3D7_0516200
- PF3D7_0317600: 40S ribosomal protein S11, putative
- PF3D7_0316800: 40S ribosomal protein S15A, putative
- PF3D7_1242700
- PF3D7_0422400: 40S ribosomal protein S19
- PF3D7_1026800: 40S ribosomal protein S2
- PF3D7_1465900: 40S ribosomal protein S3
- PF3D7_0322900
- PF3D7_1105400: 40S ribosomal protein S4, putative
- PF3D7_1447000
- PF3D7_1342000: 40S ribosomal protein S6
- PF3D7_1302800: 40S ribosomal protein S7, putative
- PF3D7_0520000
- PF3D7_0415900
- PF3D7_0516900: 60S ribosomal protein L2
- PF3D7_1460700: 60S ribosomal protein L27
- PF3D7_1027800: 60S ribosomal protein L3
- PF3D7_0507100: 60S ribosomal protein L4
- PF3D7_1424100: 60S ribosomal protein L5, putative
- PF3D7_1130200: 60S ribosomal protein P0
- PF3D7_1412700: AAA family ATPase, putative
- PF3D7_0806000: AAA family ATPase, putative
- PF3D7_0407900: AAA family ATPase, putative
- PF3D7_0627800: acetyl-CoA synthetase
- PF3D7_1246200: actin I
- PF3D7_1412500: actin II
- PF3D7_0505200
- PF3D7_1103600: actin-like protein, putative
- PF3D7_0719300: actin-related protein arp6
- PF3D7_1429900: ADP-dependent DNA helicase RecQ
- PF3D7_1244600: ADP-ribosylation factor GTPase-activating protein 1, arfgap1
- PF3D7_0903700: alpha tubulin 1
- PF3D7_0422300
- PF3D7_0728100
- PF3D7_1149000
- PF3D7_1107800: AP2 domain transcription factor, putative
- PF3D7_0613800
- PF3D7_1233600: asparagine and aspartate rich protein 1
- PF3D7_0915400: ATP-dependent 6-phosphofructokinase
- PF3D7_0810600: ATP-dependent RNA helicase dbp1, putative
- PF3D7_1445900: ATP-dependent RNA helicase ddx17
- PF3D7_0527900
- PF3D7_0320800: ATP-dependent RNA helicase DDX6
- PF3D7_0209800
- PF3D7_1238700: BTB/POZ domain-containing protein, putative
- PF3D7_1415400: btz domain-containing protein, putative
- PF3D7_1123100: calcium-dependent protein kinase 7
- PF3D7_1308200: carbamoyl phosphate synthetase
- PF3D7_1108400
- PF3D7_1103800: CCR4-NOT transcription complex subunit not1-g, putative
- PF3D7_0317200: cdc2-related protein kinase 4
- PF3D7_0520700
- PF3D7_0619400: cell division cycle protein 48 homologue, putative
- PF3D7_1219100: clathrin heavy chain, putative
- PF3D7_0318600: cleavage and polyadenylation specificity factor, putative
- PF3D7_0620500: cleavage stimulation factor subunit 1, putative
- PF3D7_1429800: coatamer beta subunit, putative
- PF3D7_0606700: coatomer alpha subunit, putative
- PF3D7_1145100: coatomer subunit gamma, putative
- PF3D7_0804500: conserved Plasmodium membrane protein, unknown function
- PF3D7_0719900
- PF3D7_1313800: conserved Plasmodium membrane protein, unknown function
- PF3D7_1229000: conserved Plasmodium membrane protein, unknown function
- PF3D7_0806700: conserved Plasmodium membrane protein, unknown function
- PF3D7_0922800
- PF3D7_1349500: conserved Plasmodium protein, unknown function
- PF3D7_0410900: conserved Plasmodium protein, unknown function
- PF3D7_0703200: conserved Plasmodium protein, unknown function
- PF3D7_1453000: conserved Plasmodium protein, unknown function
- PF3D7_1346500: conserved Plasmodium protein, unknown function
- PF3D7_1139800: conserved Plasmodium protein, unknown function
- PF3D7_1225600: conserved Plasmodium protein, unknown function
- PF3D7_0723800
- PF3D7_1364400: conserved Plasmodium protein, unknown function
- PF3D7_0322700
- PF3D7_1036900: conserved Plasmodium protein, unknown function
- PF3D7_1454200: conserved Plasmodium protein, unknown function
- PF3D7_1303800: conserved Plasmodium protein, unknown function
- PF3D7_1326600
- PF3D7_0920400: conserved Plasmodium protein, unknown function
- PF3D7_1406200: conserved Plasmodium protein, unknown function
- PF3D7_1331200
- PF3D7_1359700
- PF3D7_1423700
- PF3D7_0526500: conserved Plasmodium protein, unknown function
- PF3D7_1369200: conserved Plasmodium protein, unknown function
- PF3D7_1145800: conserved Plasmodium protein, unknown function
- PF3D7_0316200: conserved Plasmodium protein, unknown function
- PF3D7_1359600: conserved Plasmodium protein, unknown function
- PF3D7_1327000
- PF3D7_1462100: conserved Plasmodium protein, unknown function
- PF3D7_1006700: conserved Plasmodium protein, unknown function
- PF3D7_0529400: conserved Plasmodium protein, unknown function
- PF3D7_0524500: conserved Plasmodium protein, unknown function
- PF3D7_1024900: conserved Plasmodium protein, unknown function
- PF3D7_0626000
- PF3D7_0913600: conserved Plasmodium protein, unknown function
- PF3D7_1205900: conserved protein, unknown function
- PF3D7_0317700: CPSF (cleavage and polyadenylation specific factor), subunit A, putative
- PF3D7_0513200: cpsf domain-containing protein, putative
- PF3D7_1316600: CTP:phosphocholine cytidylyltransferase
- PF3D7_0629800: cullin-2, putative
- PF3D7_0105800: cyclin-dependent kinases regulatory subunit, putative
- PF3D7_1115700: cysteine proteinase falcipain 2a falcipain 2
- PF3D7_1209400: cytosolic iron-sulfur protein assembly protein 1, putative
- PF3D7_0630600
- PF3D7_0416300
- PF3D7_0411900: DNA polymerase alpha
- PF3D7_1417800: DNA replication licensing factor MCM2
- PF3D7_0527000: DNA replication licensing factor MCM3, putative
- PF3D7_1355100: DNA replication licensing factor MCM6
- PF3D7_1347100: DNA topoisomerase 3
- PF3D7_1347500: DNA/RNA-binding protein Alba 4
- PF3D7_1134700: DNA-directed RNA polymerase I subunit RPA2, putative
- PF3D7_1329000: DNA-directed RNA polymerase III subunit RPC1, putative
- PF3D7_1206600: DNA-directed RNA polymerase III subunit RPC2, putative
- PF3D7_1458800: DNA-directed RNA polymerase III subunit RPC5, putative
- PF3D7_1143300: DNA-directed RNA polymerases I and III subunit RPAC1, putative
- PF3D7_1415200: DNA-directed RNA polymerases I and III subunit RPAC2, putative
- PF3D7_1364800: DNA-directed RNA polymerases I, II, and III subunit RPABC1, putative
- PF3D7_1145400: dynamin-like protein
- PF3D7_1434500
- PF3D7_1357000: elongation factor 1-alpha
- PF3D7_0913200: elongation factor 1-beta
- PF3D7_1338300: elongation factor 1-gamma, putative
- PF3D7_1451100: elongation factor 2
- PF3D7_1227800: elongator complex protein 3, putative
- PF3D7_1302000: EMP1-trafficking protein
- PF3D7_0730900: EMP1-trafficking protein
- PF3D7_1108600: endoplasmic reticulum-resident calcium binding protein
- PF3D7_1222300: endoplasmin, putative
- PF3D7_1015900: enolase
- PF3D7_0500800
- PF3D7_1124600: ethanolamine kinase
- PF3D7_1468700
- PF3D7_1312900: eukaryotic translation initation factor 4 gamma
- PF3D7_1410600: eukaryotic translation initiation factor 2 subunit gamma, putative
- PF3D7_1212700: eukaryotic translation initiation factor 3 subunit A, putative
- PF3D7_1206200: eukaryotic translation initiation factor 3 subunit C, putative
- PF3D7_0910100: exportin-T
- PF3D7_0815300: FAD-dependent monooxygenase, putative
- PF3D7_0105600
- PF3D7_0802000: glutamate dehydrogenase, putative
- PF3D7_1462800: glyceraldehyde-3-phosphate dehydrogenase
- PF3D7_1405100: GTPase-activating protein, putative
- PF3D7_1117700: GTP-binding nuclear protein RAN/TC4
- PF3D7_1015600: heat shock protein 60
- PF3D7_0708400: heat shock protein 90
- PF3D7_1118200
- PF3D7_1211400
- PF3D7_0628100: hect domain-containing protein 1, putative
- PF3D7_0826100: HECT-like E3 ubiquitin ligase, putative
- PF3D7_0704600: HECT-type E3 ubiquitin ligase UT
- PF3D7_0929400: high molecular weight rhoptry protein 2
- PF3D7_1436900: histidine triad protein, putative
- PF3D7_0823300
- PF3D7_0711400
- PF3D7_1472200: histone deacetylase, putative
- PF3D7_0527500
- PF3D7_1437900: HSP40, subfamily A
- PF3D7_0706000
- PF3D7_0705500
- PF3D7_0624600: iswi chromatin-remodeling complex atpase
- PF3D7_0812400: karyopherin alpha
- PF3D7_0524000
- PF3D7_1210600: kelch protein, putative
- PF3D7_0202000
- PF3D7_0220000: liver stage antigen 3
- PF3D7_1311800: M1-family alanyl aminopeptidase
- PF3D7_0616800: malate:quinone oxidoreductase, putative
- PF3D7_0801800: mannose-6-phosphate isomerase, putative
- PF3D7_0505900: mediator of RNA polymerase II transcription subunit 11,
- PF3D7_1446700: mediator of RNA polymerase II transcription subunit 9
- PF3D7_0930300: merozoite surface protein 1
- PF3D7_0505000
- PF3D7_1468100: MORC family protein
- PF3D7_0511300
- PF3D7_0705000: mrna cap guanine-n7 methyltransferase, putative
- PF3D7_1329100: myosin F
- PF3D7_0813300: npl domain-containing protein, putative
- PF3D7_1203700: nucleosome assembly protein
- PF3D7_0919000: nucleosome assembly protein
- PF3D7_0608800: ornithine aminotransferase
- PF3D7_0501200
- PF3D7_1129100: parasitophorous vacuolar protein 1
- PF3D7_0804800: peptidyl-prolyl cis-trans isomerase
- PF3D7_1247400
- PF3D7_0818900: PfHsp70-1
- PF3D7_0917900: PfHsp70-2
- PF3D7_1134000: PfHsp70-3
- PF3D7_0831700: PfHsp70-x
- PF3D7_0708800
- PF3D7_1433400
- PF3D7_0310200: phd finger protein, putative
- PF3D7_0516400
- PF3D7_1036700: phosducin-like protein 2, putative
- PF3D7_0515300: phosphatidylinositol 3-kinase
- PF3D7_1343000: phosphoethanolamine N-methyltransferase
- PF3D7_1013500: phosphoinositide-specific phospholipase C
- PF3D7_1314700: pinin/SDK/mema domain-containing protein, putative
- PF3D7_0401800: Plasmodium exported protein (PHISTb), unknown function
- PF3D7_0702500: Plasmodium exported protein, unknown function
- PF3D7_1353100: Plasmodium exported protein, unknown function
- PF3D7_1224300: polyadenylate-binding protein 1, putative
- PF3D7_1107300: polyadenylate-binding protein-interacting protein 1, putative
- PF3D7_1011800: PRE-binding protein
- PF3D7_1416900: prefoldin subunit 2, putative
- PF3D7_1128100: prefoldin subunit 5, putative
- PF3D7_0512000: prefoldin subunit 6
- PF3D7_1110200: pre-mRNA-processing factor 6, putative
- PF3D7_0405400: pre-mRNA-processing-splicing factor 8, putative
- PF3D7_1213800: prolyl-tRNA synthetase proline--tRNA ligase
- PF3D7_1312800: protein aap2, putative
- PF3D7_0627500: protein DJ-1
- PF3D7_1138500: protein phosphatase 2C protein phosphatase PPM2
- PF3D7_0213100: protein SIS1
- PF3D7_0626800: pyruvate kinase
- PF3D7_0807300: ras-related protein Rab-18
- PF3D7_1144900: ras-related protein Rab-6
- PF3D7_0826700: receptor for activated c kinase
- PF3D7_1005500: regulator of nonsense transcripts 1, putative
- PF3D7_0219600: replication factor c subunit 1
- PF3D7_0323400: Rh5 interacting protein
- PF3D7_1252100: rhoptry neck protein 3
- PF3D7_0722200
- PF3D7_1410400: rhoptry-associated protein 1
- PF3D7_1009200: ribonuclease, putative
- PF3D7_1437200: ribonucleoside-diphosphate reductase large subunit, putative
- PF3D7_0935900: ring-exported protein 1
- PF3D7_0509400
- PF3D7_0511500: RNA pseudouridylate synthase, putative
- PF3D7_1330800: RNA-binding protein, putative
- PF3D7_0812500: RNA-binding protein, putative
- PF3D7_1004400: RNA-binding protein, putative
- PF3D7_1362200: RuvB-like helicase 3
- PF3D7_0520900: S-adenosyl-L-homocysteine hydrolase adenosylhomocysteinase
- PF3D7_1033100: S-adenosylmethionine decarboxylase/ornithine decarboxylase
- PF3D7_0922200: S-adenosylmethionine synthetase
- PF3D7_1442900
- PF3D7_0517300: serine/arginine-rich splicing factor 1
- PF3D7_0302100: serine/threonine protein kinase
- PF3D7_0629700: SET domain protein, putative
- PF3D7_0702400: small exported membrane protein 1
- PF3D7_0416800: small GTP-binding protein sar1
- PF3D7_1023900
- PF3D7_0303500: spindle pole body protein, putative
- PF3D7_0826300: SPRY domain, putative
- PF3D7_1130700: structural maintenance of chromosomes protein 1, putative
- PF3D7_1420700: surface protein P113
- PF3D7_1218200: symplekin domain-containing protein, putative
- PF3D7_1132200: T-complex protein 1 subunit alpha
- PF3D7_0306800
- PF3D7_1357800: T-complex protein 1 subunit delta, tcp-1-delta
- PF3D7_0320300
- PF3D7_0308200: T-complex protein 1 subunit eta
- PF3D7_1229500: T-complex protein 1 subunit gamma
- PF3D7_0214000: T-complex protein 1 subunit theta
- PF3D7_0608700: T-complex protein 1 subunit zeta
- PF3D7_0921600: tetratricopeptide repeat protein, putative
- PF3D7_0720900: tetratricopeptide repeat protein, putative
- PF3D7_1104400
- PF3D7_0310700: trafficking protein particle complex subunit 4, putative
- PF3D7_1239200: transcription factor with AP2 domain(s)
- PF3D7_0407300: transcription factor, putative
- PF3D7_1013900: translation initiation factor eIF-2B subunit delta, putative
- PF3D7_0604500
- PF3D7_1305300: Translational activator Gcn1, putative
- PF3D7_0202400
- PF3D7_0604300
- PF3D7_1008700: tubulin beta chain
- PF3D7_0803700: tubulin gamma chain
- PF3D7_0724200: type 2A phosphatase-associated protein 42, putative
- PF3D7_1349300
- PF3D7_1309300: U4/U6 small nuclear ribonucleoprotein PRP3, putative
- PF3D7_1343900: U4/U6 small nuclear ribonucleoprotein PRP4, putative
- PF3D7_1003800
- PF3D7_0726500
- PF3D7_1225700: vac14 domain-containing protein, putative
- PF3D7_1311900: V-type proton ATPase catalytic subunit A
- PF3D7_1213900: w2 domain-containing protein, putative
- PF3D7_1410300
- PF3D7_1004200: WD repeat-containing protein, putative
- PF3D7_1443400: WD repeat-containing protein, putative
- PF3D7_1201500: XPA binding protein 1, putative
- PF3D7_1468900: zinc finger protein, putative
- PF3D7_0615600: zinc finger protein, putative
- PF3D7_0408300
